KIFC3: innate immunity interactions
Curated in InnateDB. Organism: Homo sapiens.

AES interacts with KIFC3 (physical association). two hybrid, PMID 25416956
APP interacts with KIFC3 (physical association). protein array, PMID 21832049
BCL6 interacts with KIFC3 (physical association). two hybrid, PMID 25416956
TRIM23 interacts with KIFC3 (physical association). two hybrid, PMID 25416956